KRT80: pathway-derived functional interactions
Reactome functional interaction network. Organism: Homo sapiens.

KRT80 is functionally linked, without direction, to [same complex, shared input] KRT10, KRT12, KRT13, KRT14, KRT15, KRT16, KRT17, KRT18, KRT19, KRT20, KRT23, KRT24, KRT25, KRT26, KRT27, KRT28, KRT31, KRT32, KRT33A, KRT33B, KRT34, KRT35, KRT36, KRT37, KRT38, KRT39, KRT40, KRT9.